Candidate Homo sapiens genes, from OCR of the figure and alias matching: APRT, MTAP, MTR

Caption: MTAP. (A): MTAP metabolic pathway in normal cells. (B): MTAP-deficient cells are unable to salvage adenine and rely on de novo biosynthesis of purines.Abbreviations: 5-FU, 5-fluorouracil; 6-TG, 6-thioguanine; MTA, methylthioadenosine; MTAP, methylthioadenosine phosphorylase; MTR-1-P, methylthioribose-1-phosphate; PRPP, 5′-phosphoribosyl-1-pyrophosphate.
Paper: 6-Thioguanine: A Drug With Unrealized Potential for Cancer Therapy. Pashna N. Munshi, et al. Oncologist. 2014 Jul;19(7):760-765. PMC4077447, F2
Pathway figure: 6-Thioguanine: A Drug With Unrealized Potential for Cancer Therapy
